Dibutyl Phthalate
Cyprinus carpio, Comparative Toxicogenomics Database, MeSH D003993

Dibutyl Phthalate results in decreased expression of mRNA:
- MTTP (PMID 16835292)

Dibutyl Phthalate results in increased expression of mRNA:
- NPR2 (PMID 16835292)
